SYT11 (synaptotagmin XI)
Signalling relations curated in SPIKE. Organism: Homo sapiens.

Upstream: PRKN inhibits (-) SYT11 by ubiquitination [Imai 2004, PMID 15194120]
Interacts with: CSNK1A1 [PMID 12062430]; APPBP2 (IP) [PMID 16189514]